# Amino-acid acetyltransferase, mitochondrial (ARG2, YJL071W, UniProt P40360); also called Arginine-requiring protein 2, Glutamate N-acetyltransferase, N-acetylglutamate synthase, AGS, NAGS

Organism: Saccharomyces cerevisiae S288C
EC: 2.3.1.1
Location: Mitochondrion
General function: Involved in arginine biosynthetic process
Specific function: N-acetylglutamate synthase involved in arginine biosynthesis

## Reactions
Acetyl-CoA + L-Glutamic acid => N-acetyl-L-glutamic acid + hydron + Coenzyme A

## Pathways
Arginine and proline metabolism (ec00330)

## Metabolites
Coenzyme A; N-acetyl-L-glutamic acid; L-Glutamic acid; Acetyl-CoA; hydron

## Gene Ontology
Process: arginine biosynthetic process; metabolic process; cellular metabolic process; cellular amino acid and derivative metabolic process; cellular amino acid metabolic process; glutamine family amino acid metabolic process; arginine metabolic process

## References
PMID 7762302, PMID 8641269, PMID 205532, PMID 391804, PMID 11553611, PMID 14562095, PMID 14562106